# yybH to yybI operon

Organism: Bacillus subtilis 168
Source: SubtiWiki

Genes in order:
1. yybH (BSU_40640): unknown
2. yybI (BSU_40630): spore coat protein
